A compound

[Properties]
  Formula: C13H20O3
  Exact mass: 224.1412
  Mol weight: 224.30

[Reactions]
  S-Adenosyl-L-methionine + (-)-Jasmonic acid <=> S-Adenosyl-L-homocysteine + this compound (R05759, EC 2.1.1.141)

[Pathways]
  alpha-Linolenic acid metabolism (map00592)
  Biosynthesis of secondary metabolites (map01110)

[Classification]
  Lipids > FA  Fatty acyls > FA02 Octadecanoids > FA0202 Jasmonic acids

This compound is Methyl jasmonate.
KEGG compound C11512
Also called: (-)-Methyl jasmonate

[Cross-references]
  CAS: 1211-29-6
  PubChem: 13682
  LIPIDMAPS: LMFA02020010
  KNApSAcK: C00000219
  NIKKAJI: J128.619F
